Oxidized rubredoxin (cpd11681) in ModelSEED biochemistry

Synonyms: oxidized [rubredoxin]

KEGG C00435; BiGG rbrdxOX

Formed in:
- NAD + Reduced rubredoxin <=> NADH + H+ + Oxidized rubredoxin (rxn06071, EC 1.18.1.1, 1.18.1.3)
- NADP + Reduced rubredoxin <=> NADPH + H+ + Oxidized rubredoxin (rxn06072, EC 1.18.1.4)
- O2 + Reduced rubredoxin + RH <=> H2O + 1-Alcohol + Oxidized rubredoxin (rxn06148, EC 1.14.15.3)
- O2 + Octane + Reduced rubredoxin <=> H2O + 1-Octanol + Oxidized rubredoxin (rxn06268, EC 1.14.15.3)
- O2 + 2,5-Diketocamphane + Reduced rubredoxin <=> H2O + 5-Oxo-1,2-campholide + Oxidized rubredoxin (rxn06589, EC 1.14.15.2)
- O2 + o-Xylene + Reduced rubredoxin <=> H2O + 2-Methylbenzyl alcohol + Oxidized rubredoxin (rxn06922, EC 1.14.15.-)
- O2 + p-Xylene + Reduced rubredoxin <=> H2O + 4-Tolylcarbinol + Oxidized rubredoxin (rxn06923, EC 1.14.15.-)
- O2 + m-Xylene + Reduced rubredoxin <=> H2O + 3-methylbenzylalcohol + Oxidized rubredoxin (rxn06924, EC 1.14.15.-)
- 2 H+ + O2- + Reduced rubredoxin <=> H2O2 + Oxidized rubredoxin (rxn06958, EC 1.15.1.2)
- O2 + Carboxylic acid + Reduced rubredoxin <=> H2O + Oxidized rubredoxin + omega-Hydroxy fatty acid (rxn14197, EC 1.14.15.3)
- Oxidized rubredoxin [inside] <=> Oxidized rubredoxin [outside] (rxn33421)
- O2 + Reduced rubredoxin + Fatty acid <=> H2O + Oxidized rubredoxin + omega-Hydroxy fatty acid (rxn39289)
- NAD + 2 Reduced rubredoxin <=> NADH + H+ + 2 Oxidized rubredoxin (rxn39316)
- NADP + 2 Reduced rubredoxin <=> NADPH + H+ + 2 Oxidized rubredoxin (rxn39317)
- O2 + 2 H+ + Octane + 2 Reduced rubredoxin <=> H2O + 1-Octanol + 2 Oxidized rubredoxin (rxn49275)